# GAT1 regulon

Organism: Candida albicans SC5314
Source: YEASTRACT+
Targets: 6 genes: 0 with DNA binding evidence, 6 with expression evidence, 0 with both
Sign: positive means that the factor raises the gene's expression

Northern blot - wt vs TF mutant (indirect evidence; PMID 17369441). Strain SC5314. Condition: SD medium + 100 ?M ammonium. Genes positively regulated (1):
MEP1

Northern blot - wt vs TF mutant (indirect evidence; PMID 17950010). Strain SC5314. Condition: Minimal medium + 10 mM proline. Genes positively regulated (1):
MEP2

GFP - wt vs TF mutant (indirect evidence; PMID 18547391). Strain SC5314. Condition: YCB-BSA-YE medium at 30oC. Genes positively regulated (4):
OPT1, OPT3, SAP2, STP1

Systematic name: C4_05880W_A
Product: Gat1p
